Caption: In the condition of low glucose and glutamine uptake, the metabolic efflux is altered in order to maintain the function of the mitochondrial shuttle system and generate NAD+ in the cytosol.
Paper: Cross-talk between E. coli strains and a human colorectal adenocarcinoma-derived cell line. Xuan He, et al. Sci Rep. 2013;3:3416. PMC3849634, F6
Pathway figure: Cross-talk between E. coli strains and a human colorectal adenocarcinoma-derived cell line
